ABO A2 allele
KEGG variant 28v4, Homo sapiens
Type: 
Gene: ABO  ABO, alpha 1-3-N-acetylgalactosaminyltransferase and alpha 1-3-galactosyltransferase

[Variations]
polymorphism; OmimVar: 110300

[Networks]
Blood group carbohydrate antigen biosynthesis (nt06035)

[References]
Yamamoto F et al. Molecular genetic basis of the histo-blood group ABO system. Nature 345:229-33 (1990) PMID:2333095
